MNXR204769: reaction in the MetaNetX namespace

Reaction: octanoyl-CoA (MNXM1093479) + 5 NADH (MNXM10) + 5 acetyl-CoA (MNXM1104266) + 3 FADH2 (MNXM1105762) + 11 H(+) (MNXM1) = 3 FAD (MNXM1364149) + linoleoyl-CoA + 5 CoA (MNXM727276) + 5 NAD(+) (MNXM8) + 5 H2O (WATER)
Mass and charge balanced.
Compounds:
- octanoyl-CoA (MNXM1093479; chebi:57386), C29H46N7O17P3S, charge -4, SMILES CCCCCCCC(=O)SCCNC(=O)CCNC(=O)[C@H](O)C(C)(C)COP(=O)([O-])OP(=O)([O-])OC[C@H]1O[C@@H](N2C=NC3=C2N=CN=C3N)[C@H](O)[C@@H]1OP(=O)([O-])[O-]
- NADH (MNXM10; chebi:57945), C21H27N7O14P2, charge -2, SMILES NC(=O)C1=CN([C@@H]2O[C@H](COP(=O)([O-])OP(=O)([O-])OC[C@H]3O[C@@H](N4C=NC5=C4N=CN=C5N)[C@H](O)[C@@H]3O)[C@@H](O)[C@H]2O)C=CC1
- acetyl-CoA (MNXM1104266; chebi:57288), C23H34N7O17P3S, charge -4, SMILES CC(=O)SCCNC(=O)CCNC(=O)[C@H](O)C(C)(C)COP(=O)([O-])OP(=O)([O-])OC[C@H]1O[C@@H](N2C=NC3=C2N=CN=C3N)[C@H](O)[C@@H]1OP(=O)([O-])[O-]
- FADH2 (MNXM1105762; chebi:58307), C27H33N9O15P2, charge -2, SMILES CC1=CC2=C(C=C1C)N(C[C@H](O)[C@H](O)[C@H](O)COP(=O)([O-])OP(=O)([O-])OC[C@H]1O[C@@H](N3C=NC4=C3N=CN=C4N)[C@H](O)[C@@H]1O)C1=C(N2)C(=O)NC(=O)N1
- H(+) (MNXM1; mnx:PROTON), H, charge 1, SMILES [H+]
- FAD (MNXM1364149; chebi:57692), C27H33N9O15P2, charge 0, SMILES CC1=CC2=C(C=C1C)N(C[C@H](O)[C@H](O)[C@H](O)COP(=O)(O)OP(=O)(O)OC[C@H]1O[C@@H](N3C=NC4=C3N=CN=C4N)[C@H](O)[C@@H]1O)C1=NC(=O)NC(=O)C1=N2
- linoleoyl-CoA (named as in the source reaction)
- CoA (MNXM727276; chebi:57287), C21H32N7O16P3S, charge -4, SMILES CC(C)(COP(=O)([O-])OP(=O)([O-])OC[C@H]1O[C@@H](N2C=NC3=C2N=CN=C3N)[C@H](O)[C@@H]1OP(=O)([O-])[O-])[C@@H](O)C(=O)NCCC(=O)NCCS
- NAD(+) (MNXM8; chebi:57540), C21H26N7O14P2, charge -1, SMILES NC(=O)C1=CC=C[N+]([C@@H]2O[C@H](COP(=O)([O-])OP(=O)([O-])OC[C@H]3O[C@@H](N4C=NC5=C4N=CN=C5N)[C@H](O)[C@@H]3O)[C@@H](O)[C@H]2O)=C1
- H2O (WATER; mnx:WATER), H2O, charge 0, SMILES [H]O[H]

The same reaction in each source database:
- VMH FAOXC182806m: 5 Water + 5 Nicotinamide adenine dinucleotide + 5 Coenzyme A + 3 Flavin adenine dinucleotide oxidized + linoleic coenzyme A => 5 h + 5 Nicotinamide adenine dinucleotide - reduced + 5 Acetyl-CoA + 3 Flavin adenine dinucleotide reduced + Octanoyl-CoA (n-C8:0CoA)
